Drug: Honey (JP19)
KEGG drug D06776
Also called: Honey, purified (NF)

Properties
- Source: Apis mellifera
- Component: Invert sugar, Sucrose, H2O, Formate, Citrate, Malate, Lactate, Nitrogenous, Ash, Protein, Pigment, Essential oil, Pollen, Enzyme, Mineral, B-complex vitamins, Acetylcholine

Efficacy
- Pharmaceutic aid (flavor)

Classification
- Therapeutic category of drugs in Japan > 7  Agents not mainly for therapeutic purpose > 71  Dispensing medicines > 714  Flavorings, deodorants, coloring agents > 7149  Others
- Classification of Japanese OTC drugs > Nourishing tonics and health supplements > 46 Crude drugs
- Risk category of Japanese OTC drugs > Third-class OTC drugs > Crude drugs > Honey
- Traditional Chinese Medicine in Japan > Crude drugs > Drugs for Qi > Drugs for replenishing Qi
- Crude drugs > Animals > Insects
- Drugs listed in the Japanese Pharmacopoeia > Crude drugs

Comment
- Apidae Honey
- Major component: Invert sugar
- Therapeutic category: 7149
- Product: D06776<JP>

Cross-references
- CAS: 8028-66-8
- PubChem: 47208427
